When Less is More: Novel Mechanisms of Iron Conservation
When Less is More: Novel Mechanisms of Iron Conservation. Marina Bayeva, et al. Trends Endocrinol Metab. ;24(11):569-577. PMC4720524, F2

(A) Regulation of biotin homeostasis is an example of transcriptional iron conservation response. In iron-replete cells, biotin is actively synthesized from its precursors by Bio2/3/4p enzymes, which require iron for their function, although biotin can also be imported from extracellular space by Vht1p transporter. In iron deficiency, yeast cells upregulate transcription of iron-independent VHT1 and inhibit transcription of iron-dependent BIO2/3/4 synthetic enzymes. As a result, iron-depleted cells preferentially acquire biotin through an iron-independent import pathway which reduces utilization of cellular iron.(B) Cth1/2p proteins mediate post-transcriptional pathway of iron conservation. In low-iron states, Aft1/2p activate transcription of CTH1/2, which bind to the AU-rich elements (AREs) in the 3’UTR of mRNA and target them for degradation. Some of the Cth1/2p targets include proteins that directly incorporate one or several iron atoms into their structure. In addition, a subset of Cth1/2p targets does not code for iron-containing proteins but instead functions in iron-requiring metabolic pathways. Through these two mechanisms Cth1/2p optimize cellular iron utilization by shuttling iron away from non-essential pathways and conserving it for use in maintenance of cell viability. Dashed line indicates degraded mRNA molecules.
